YNCP0023W (SGD:S000006589)
Organism: Saccharomyces cerevisiae S288C
Type: Gene Ontology causal activity model

Annotated activities:
- YNCP0023W acts in regulation of translation in response to stress [direct assay: PMID 27609601]
- YNCP0023W acts in translational elongation [curator inference: PMID 9023104]
- YNCP0023W has ribosome binding [direct assay: PMID 27609601]
- YNCP0023W has translation repressor activity [direct assay: PMID 27609601]
- YNCP0023W has triplet codon-amino acid adaptor activity [match to sequence model: PMID 9023104]
Other statements:
- YNCP0023W (located in cytosol) [curator inference: PMID 9023104]